Differential and interactive roles of PKC isoforms in mast cells
The role of individual protein kinase C isoforms in mouse mast cell function and their targeting by the immunomodulatory parasitic worm product, ES-62. Kara S. Bell, et al. Immunol Lett. 2015 Nov;168(1):31-40. PMC4643489, Fig. 6

Model of differential and interactive roles of PKC isoforms in mast cells. (a) The conventional PKC isoforms α and β along with the novel isoforms ϵ and θ exhibit differential functional roles in mast cells with respect to both antigen-induced FcϵRI cross-linking and LPS stimulation. PKC-α and PKC-θ serve similar functions through promoting IL-6 cytokine secretion following antigen stimulation and this is somewhat counter-regulated by PKC-β and ϵ. The specific role of a PKC isoform also appears to be context-dependent as, for example, PKC-α acts as a negative regulator of IL-6 production in response to LPS/TLR-4 signalling yet PKC-θ positively regulates this cytokine in response to LPS. Unlike the other PKC isoforms, the role that PKC-ϵ plays in mast cell functional responses seems to be restricted to the FcϵRI pathway. (b) The signalling mechanisms whereby ES-62 inhibits mast cell function have not been fully delineated, however, we indicate that ES-62 targets key signals involved in mast cell activation such as PKC-α. Through targeting this isoform, ES-62 may also have an indirect effect on other PKC isoforms such as PKC-ϵ (a negative regulator of BMMC responses) which in turn leads to a further reduction in the secretion of pro-inflammatory cytokines. We hypothesise that ES-62 may also target PKC-θ as this isoform has not only been shown to be crucial for full mast cell activation, but it may share redundant or similar roles to PKC-α. Additionally, the expression levels of PKC-θ appear to regulate those of PKC-α and therefore through targeting this isoform, ES-62 may again be indirectly targeting a network of PKC isoforms that includes, but is not restricted to, PKC-α.

Automatic matches of the figure's words to Homo sapiens gene names (unchecked): PRKCG, TNF, PRKCE, PRKCD, IRF6, PRKCB, PRKCQ, TLR4, IL6, PRKD3, PRKCA, PRKCH, PRKCI, PRKCZ
